Organism: Rattus norvegicus
Assembly: Heterotetramer

Components:
1. Grin1 (Glutamate receptor ionotropic, NMDA 1, UniProt P35439), 2 copies
2. Grin2c (Glutamate receptor ionotropic, NMDA 2C, UniProt Q00961), 2 copies

Ligands: glycine (CHEBI:15428); L-glutamic acid (L-glutamate, CHEBI:16015); N-methyl-D-aspartic acid (NMDA, CHEBI:31882); D-serine (CHEBI:16523); calcium ion (Ca2+, CHEBI:29108)
Antagonists: magnesium ion (Mg2+, CHEBI:18420); zinc ion (Zn2+, CHEBI:29105); proton (H+, CHEBI:24636)
PDB structures: 7yfh, 8hdk
EMDB maps: EMD-33790, EMD-33789
ChEMBL targets: CHEMBL2096911
Evidence: physical interaction evidence used in manual assertion (ECO:0000353); wwpdb:7yfg
References: PMID 24386575, PMID 22246434, PMID 18184566, PMID 25556790, PMID 19793963, PMID 26282925, PMID 24462099, PMID 36959261

Complex: NMDA receptor complex, GluN1-GluN2C
Complex Portal accession: CPX-287
Also called: N-methyl-D-aspartate receptor complex, GluN1-GluN2C; Glutamate NMDA receptor; GRIN1/GRIN2C; NMDA receptor complex, GluN1/2C

Voltage-gated ion channel of the ionotrophic glutamate receptor (iGluR) family that is characterised by high calcium permeability and very slow deactivation. Activated by simultaneous binding of glycine to GluN1 and L-glutamate to GluN2. Blocked by physiological concentrations of extracellular magnesium which is released by membrane depolarization. Predominantly post-synaptic receptor that mediates mostly the late/slow phase of the majority of the fast excitatory neurotransmission in the mammalian brain where it plays a key role in synaptic plasticity, synaptogenesis, excitotoxicity, memory acquisition and learning. Combinations of different receptor isoforms and their splice variants result in formation of ion channels with distinct spatiotemporal expression patterns and pharmacological and electrophysiological properties. Replacement of one or more subunits with GluN3A (Q9R1M7) or GluN3B (Q8VHN2) subunits results in relatively Ca2+-impermeable cation channels that are resistant to Mg2+.

Properties: Obligate heterotetramer formed around a central pore, with distinct domains that are arranged in parallel for all subunits. Topology of the N1/N2 units probably of 1-2-1-2 arrangement but some experiments suggest 1-1-2-2 arrangement. The GluN1 subunits occupy a proximal position, closer to the central axis of the channel pore than that of GluN2/N3 subunits. GluN1 and GluN3 bind allosteric activators glycine or D-serine and GluN2 binds allosteric activators L-glutamate or NMDA at the extracellular ligand-binding domain formed by the N1-N2/N3 heterodimers. NMDA mimicks the action of glutamate, specifically binds to GluN2 subunits and regulates the NMDA-type iGlu receptors only. Polyamines act as allosteric modulators by binding to the extracellular n-terminal domain (NTD). Zn2+ acts as an allosteric inhibitor by binding to the bilobed cleft of the NTD. H+ also acts as an allosteric inhibitor but its binding site remains uncertain. Mg2+ binds the "GluN2 S/L site" of the transmembrane domain.

Gene Ontology: plasma membrane (GO:0005886); N-methyl-D-aspartate selective glutamate receptor activity (GO:0004972); postsynaptic membrane (GO:0045211); extracellular-glutamate-gated ion channel activity (GO:0005234); glycine binding (GO:0016594); glutamate binding (GO:0016595); calcium ion binding (GO:0005509); voltage-gated cation channel activity (GO:0022843); ionotropic glutamate receptor signaling pathway (GO:0035235); regulation of neuronal synaptic plasticity (GO:0048168); positive regulation of synaptic transmission, glutamatergic (GO:0051968); regulation of cation transmembrane transport (GO:1904062); positive regulation of excitatory postsynaptic membrane potential (GO:2000463); zinc ion binding (GO:0008270); proton binding (GO:1901691); magnesium ion binding (GO:0000287); cation transmembrane transport (GO:0098655); N-methyl-D-aspartate selective glutamate receptor complex (GO:0017146)